Automatic matches of the figure's words to Homo sapiens gene names (unchecked): CYP2B6, CYP2C19, CYP3A4, CYP2D6, CYP2C9

Caption: Pathway Analysis Models for the Tamoxifen (TAM) Pathway tested with data from the Placebo (P) and Tamoxifen (T) arms. The pathway analysis models were generated by applying genotype data for the indicated treatment arm to the TAM pathway model. The number next to each line is a “path coefficient” which indicates how strongly the variations in the two adjacent genes are associated with each other. A zero would indicate no association between the allelic variation patterns in two adjacent genes (a red number indicates that the association is significantly stronger than a predetermined threshold level which is 0 for this figure). (A). Tamoxifen (TAM) Pathway/Placebo (P) arm. A red line indicates that there is a significant difference between the two arms with respect to the association, i.e. path coefficient, between the two linked genes. (B). Tamoxifen (TAM) Pathway/Tamoxifen (T) arm.
Paper: Novel pathway analysis of genomic polymorphism-cancer risk interaction in the Breast Cancer Prevention Trial. Barbara K Dunn, et al. Int J Mol Epidemiol Genet. 2010;1(4):332-349. PMC2998292, F2
Pathway figure: Pathway Analysis Models for the Tamoxifen (TAM) Pathway tested with data from the Placebo (P) and Tamoxifen (T) arms
